Relations of Homo sapiens 4-bromo-2-chlorophenol in Comparative Toxicogenomics Database, through Pathway Commons

4-bromo-2-chlorophenol is produced from profenofos.